Schematic of the reactions captured in the original model (named A0) of the phosphoinositide pathway (top) and modifications (bottom) which are summarised in Table 3
A computational framework for the investigation of phosphoinositide regulation. Hilaire Yam Fung Cheung, et al. PLoS Comput Biol. 2025 Sep;21(9). PMC12510658, F2

Boxes indicate the phosphoinositides and inositols included in the models, the corresponding model variables being shown in brackets. Arrows connecting boxes represent conversion from one species to another, arrows directed at lines represent processes that promote a reaction with those in green depicting promotion of the pathway by surrounding signalling events captured in s(t). Model names and arrows shown in red are reactions introduced in the modification (marked alongside). The broken line represents a reaction that is removed in model A03. Dimensional parameters associated with particular processes are placed next to the relevant arrows. These are described in Table 2 and the model variables in Table 1. Created with BioRender.com
